Pathway figure: Expression Analysis of TCP Transcription Factor Family in Autopolyploids of Chrysanthemum nankingense
Paper: Expression Analysis of TCP Transcription Factor Family in Autopolyploids of Chrysanthemum nankingense. Zhongyu Yu, et al. Front Plant Sci. 2022;13:860956. PMC9201386, F3

Caption: Synthesis pathway of GA and JA. The GA and JA synthesis pathway were distinguished using green and blue, rounded rectangle represented a synthesis product, arrows represented the synthesis process, squares represented the key genes in this synthesis process. The differential expression fold-change were homogenized. Red represents up regulation and blue represents down regulation.
